MNXR143096: Fecosterol ester hydrolase (yeast specific)

Reaction: 4 hexadecanoate (MNXM108) + 131 (9Z)-hexadecenoate (MNXM1107900) + 54 (9Z)-octadecenoate (MNXM1364393) + 2 hexacosanoate (MNXM1833) + 6 octadecanoate (MNXM236) + 3 tetradecanoate (MNXM314) + 2 fecosterol (MNXM731707) = 2 Fecosterol ester (yeast specific) (MNXM147106) + 200 H2O (WATER)
Not balanced or not checked.

The same reaction in each source database:
- BiGG FECOSTESTH_SC (Fecosterol ester hydrolase (yeast specific)): H+ + 0.02 Hexadecanoate (n-C16:0) + 0.655 Hexadecenoate (n-C16:1) + 0.03 Octadecanoate (n-C18:0) + 0.27 Octadecenoate (n-C18:1) + 0.015 Tetradecanoate (n-C14:0) + 0.01 Fecosterol C28H46O + 0.01 Hexacosanoate  n C260  C26H51O2 = H2O H2O + 0.01 Fecosterol ester  yeast specific C1695H2995O101
- BiGG FECOSTESTH_SCe (Fecosterol ester hydrolase yeast specific extracellular): H+ + 0.02 Hexadecanoate (n-C16:0) + 0.655 Hexadecenoate (n-C16:1) + 0.03 Octadecanoate (n-C18:0) + 0.27 Octadecenoate (n-C18:1) + 0.015 Tetradecanoate (n-C14:0) + 0.01 Fecosterol C28H46O + 0.01 Hexacosanoate  n C260  C26H51O2 = H2O H2O + 0.01 Fecosterol ester  yeast specific C1695H2995O101
